Pathway figure: Proposed central and peripheral pathways/mechanisms being activated by circulating Ang II and high dietary salt intake
Paper: Central and peripheral slow-pressor mechanisms contributing to Angiotensin II-salt hypertension in rats. Jiao Lu, et al. Cardiovasc Res. 2018 Feb 1;114(2):233-246. PMC5852508, F6
Candidate Homo sapiens genes, from OCR of the figure and alias matching: AR, SON, NTS, AVP

Caption: Proposed central and peripheral pathways/mechanisms being activated by circulating Ang II and high dietary salt intake. Central components: Both circulating Ang II and dietary salt, presumably by (transiently) increasing plasma [Na+], can activate Ang II-AT1R-ROS signaling in circumventricular organs such as the SFO and OVLT which are located outside of the BBB, followed by activation of angiotensinergic projections to the PVN, SON and RVLM (red lines). Prolonged stimulation of AT1R - MR in the SFO also activates a slow neuromodulatory pathway (box at upper right) that involves locally in the hypothalamus produced aldosterone that binds MR in, e.g. SON and PVN and via ENaC increases hypothalamic EO. Ouabain or EO acutely inhibit α2 Na+ pumps and chronically also activate an α2 Na+ pump associated protein kinase cascade that increases expression of ACE, AT1R and NADPH oxidase subunits. As a consequence, chronic Ang II-AT1R-ROS signaling is maintained/enhanced. Peripheral components: Chronic activation of brain angiotensinergic pathways can cause a persistent increase in sympathetic tone and in addition may stimulate the production and secretion of CNS EO as well as of AVP and ACTH into the circulation. These factors can all contribute to enhanced adrenal production and secretion of aldosterone, corticosterone and EO. A chronic increase in plasma EO will activate an α2 Na+ pump-associated protein kinase cascade (e.g. C-Src-mediated) that increases arterial smooth muscle cell NCX expression, and arterial sarcoplasmic reticulum (SR) Ca2+ pump (SERCA2) expression. The EO-induced NCX and SERCA2 up-regulation enhances Ca2+signaling and thereby effects of SNA to increase vascular tone and elevate BP.
